Reaction: (E)-5-hydroxyferulate (MNXM1369198) + NADP(+) (MNXM5) + H2O (WATER) = H(+) (MNXM1) + (E)-ferulate (MNXM573) + O2 (MNXM735438) + NADPH (MNXM738702)
Mass and charge balanced.
Compounds:
- (E)-5-hydroxyferulate (MNXM1369198; chebi:144381), C10H9O5, charge -1, SMILES COC1=C(O)C(O)=CC(/C=C/C(=O)[O-])=C1
- NADP(+) (MNXM5; chebi:58349), C21H25N7O17P3, charge -3, SMILES NC(=O)C1=CC=C[N+]([C@@H]2O[C@H](COP(=O)([O-])OP(=O)([O-])OC[C@H]3O[C@@H](N4C=NC5=C4N=CN=C5N)[C@H](OP(=O)([O-])[O-])[C@@H]3O)[C@@H](O)[C@H]2O)=C1
- H2O (WATER; mnx:WATER), H2O, charge 0, SMILES [H]O[H]
- H(+) (MNXM1; mnx:PROTON), H, charge 1, SMILES [H+]
- (E)-ferulate (MNXM573; chebi:29749), C10H9O4, charge -1, SMILES COC1=CC(/C=C/C(=O)[O-])=CC=C1O
- O2 (MNXM735438; chebi:15379), O2, charge 0, SMILES O=O
- NADPH (MNXM738702; chebi:57783), C21H26N7O17P3, charge -4, SMILES NC(=O)C1=CN([C@@H]2O[C@H](COP(=O)([O-])OP(=O)([O-])OC[C@H]3O[C@@H](N4C=NC5=C4N=CN=C5N)[C@H](OP(=O)([O-])[O-])[C@@H]3O)[C@@H](O)[C@H]2O)C=CC1

The same reaction in each source database:
- KEGG: Ferulate + NADPH + H+ + Oxygen <=> 5-Hydroxyferulic acid + NADP+ + H2O
- ModelSEED: NADPH + O2 + H+ + Ferulate = H2O + NADP + 5-Hydroxyferulate

Names: R07440; RXN-1121.v; RXN-1121; rxn1071_r
EC numbers: 1.14.13.-
Source identifiers: KEGG R07440, ModelSEED rxn02554, ModelSEED rxn21497, ModelSEED rxn31789
MetaNetX MNXR149918
